AREG
Organism: Homo sapiens
Identifier: P15514
Protein name: Amphiregulin

Regulation collected from pathway and interaction resources:
1. CCND3 (G1/S-specific cyclin-D3) activates AREG [HPRD, SPIKE, Wang; PMID 11469683, 16713569]
2. EGFR (Epidermal growth factor receptor) acts on AREG [CellCall, CellPhoneDB, HPRD, PhosphoPoint, Ramilowski2015, SPIKE; PMID 10085134, 16713569]
3. ADAM17 (Disintegrin and metalloproteinase domain-containing protein 17) activates AREG [SIGNOR, Wang; PMID 26284334]
4. SRC (Proto-oncogene tyrosine-protein kinase Src) activates AREG [SIGNOR; PMID 17251915]
5. Signalling regulators without a cited paper, each activates AREG: AHR, GRP, MRGPRX3 [Wang]
6. Signalling regulators without a cited paper, each acts on AREG: ERBB3 [CellCall, Ramilowski2015]
7. Signalling regulators without a cited paper, each inhibits AREG: TP53 [Wang]
8. ESR1 (Estrogen receptor) induces transcription of AREG [ExTRI, GEREDB, NTNU.Curated, PAZAR, DoRothEA confidence D; PMID 16261397, 17486082, 23864650]
9. WT1 (Wilms tumor protein) induces transcription of AREG [ExTRI, SIGNOR; PMID 10490105, 14736876, 19416806]
10. AR (Androgen receptor) induces transcription of AREG [ExTRI, HTRIdb, NTNU.Curated, RegNetwork, TRED, DoRothEA confidence D; PMID 23415714, 20610535]
11. EGR1 (Early growth response protein 1) induces transcription of AREG [ExTRI, GEREDB, PAZAR, RegNetwork, TRED, DoRothEA confidence A; PMID 20103632, 20190820]
12. FOSB+JUN complex induces transcription of AREG [ExTRI, NTNU.Curated; PMID 20308529, 22570239]
13. FOSB+JUNB complex induces transcription of AREG [ExTRI, NTNU.Curated; PMID 20308529, 22570239]
14. FOSB+JUND complex induces transcription of AREG [ExTRI, NTNU.Curated; PMID 20308529, 22570239]
15. FOSL1+JUN complex induces transcription of AREG [ExTRI, NTNU.Curated; PMID 20308529, 22570239]
16. FOSL1+JUNB complex induces transcription of AREG [ExTRI, NTNU.Curated; PMID 20308529, 22570239]
17. FOSL1+JUND complex induces transcription of AREG [ExTRI, NTNU.Curated; PMID 20308529, 22570239]
18. FOSL2+JUN complex induces transcription of AREG [ExTRI, NTNU.Curated; PMID 20308529, 22570239]
19. FOSL2+JUNB complex induces transcription of AREG [ExTRI, NTNU.Curated; PMID 20308529, 22570239]
20. FOSL2+JUND complex induces transcription of AREG [ExTRI, NTNU.Curated; PMID 20308529, 22570239]
21. FOS+JUN complex induces transcription of AREG [ExTRI, NTNU.Curated; PMID 20308529, 22570239]
22. FOS+JUNB complex induces transcription of AREG [ExTRI, NTNU.Curated; PMID 20308529, 22570239]
23. FOS+JUND complex induces transcription of AREG [ExTRI, NTNU.Curated; PMID 20308529, 22570239]
24. JUN (Transcription factor Jun) induces transcription of AREG [ExTRI, NTNU.Curated; PMID 20308529, 22570239]
25. JUN complex induces transcription of AREG [ExTRI, NTNU.Curated; PMID 20308529, 22570239]
26. JUNB complex induces transcription of AREG [ExTRI, NTNU.Curated; PMID 20308529, 22570239]
27. JUNB+JUND complex induces transcription of AREG [ExTRI, NTNU.Curated; PMID 20308529, 22570239]
28. JUND complex induces transcription of AREG [ExTRI, NTNU.Curated; PMID 20308529, 22570239]
29. JUN+JUNB complex induces transcription of AREG [ExTRI, NTNU.Curated; PMID 20308529, 22570239]
30. JUN+JUND complex induces transcription of AREG [ExTRI, NTNU.Curated; PMID 20308529, 22570239]
31. NFIL3 (Nuclear factor interleukin-3-regulated protein) represses transcription of AREG [ARACNe-GTEx, ExTRI, NTNU.Curated, TRRUST, DoRothEA confidence D; PMID 1620116, 21212137]
32. BRCA1 (Breast cancer type 1 susceptibility protein) represses transcription of AREG [TRRUST; PMID 20103632]
33. CREB1 (Cyclic AMP-responsive element-binding protein 1) induces transcription of AREG [ExTRI, NTNU.Curated, RegNetwork, TRED, DoRothEA confidence D; PMID 22570239]
34. DMTF1 (Cyclin-D-binding Myb-like transcription factor 1) induces transcription of AREG [GOA, Pavlidis2021, SIGNOR; PMID 19816943]
35. SATB1 (DNA-binding protein SATB1) represses transcription of AREG [SIGNOR; PMID 17343824]
36. SP1 (Transcription factor Sp1) induces transcription of AREG [RegNetwork, TRED, TRRUST, DoRothEA confidence A; PMID 14742435]
37. TP53 (Cellular tumor antigen p53) induces transcription of AREG [ExTRI, NTNU.Curated, PAZAR, DoRothEA confidence D; PMID 24379358]
38. hsa-miR-200a-3p targets the mRNA of AREG [miRTarBase; PMID 24762440]
39. hsa-miR-517-5p targets the mRNA of AREG [ncRDeathDB; PMID 21479368]
40. hsa-miR-517a targets the mRNA of AREG [ncRDeathDB; PMID 21479368]
41. Small molecules without a cited paper, each acts on AREG: 11626560, 60838, 60953 [CancerDrugsDB]
42. Binding partners, no direction known: S100A4 [HINT, IntAct, Lit-BM-17, SPIKE; PMID 19740107, 30083275]; UBQLN4 [HPRD, SPIKE; PMID 16713569]; YAP1 [KEGG]

Intercellular roles and location: cell surface, cell surface ligand, ecm, extracellular, intracellular, ligand, plasma membrane transmembrane, secreted, transmembrane, transmembrane predicted
SignaLink pathways: Receptor tyrosine kinase